Organism: Methylorubrum populi (strain ATCC BAA-705 / NCIMB 13946 / BJ001) (Methylobacterium populi)

Sub-pathway: CMP-3-deoxy-D-manno-octulosonate from 3-deoxy-D-manno-octulosonate and CTP
Step 1 of 1: 3-deoxy-manno-octulosonate cytidylyltransferase, gene kdsB (Mpop_0419), UniProt B1ZJ23, EC 2.7.7.38
  3-deoxy-alpha-D-manno-oct-2-ulosonate + CTP = CMP-3-deoxy-beta-D-manno-octulosonate + diphosphate [RHEA:23448]
  Location: Cytoplasm
  Function: Activates KDO (a required 8-carbon sugar) for incorporation into bacterial lipopolysaccharide in Gram-negative bacteria.
  Evidence for the pathway: by sequence model

Pathway: CMP-3-deoxy-D-manno-octulosonate biosynthesis (nucleotide-sugar biosynthesis) in Methylorubrum populi (strain ATCC BAA-705 / NCIMB 13946 / BJ001) (Methylobacterium populi).
